Pimeloyl-CoA
KEGG compound C01063
Also called: 6-Carboxyhexanoyl-CoA

Properties
Formula: C28H46N7O19P3S
Exact mass: 909.1782
Mol weight: 909.69

Reactions
ATP + Pimelate + CoA <=> AMP + Diphosphate + Pimeloyl-CoA (R03209, EC 6.2.1.14)
Pimeloyl-CoA + L-Alanine <=> 8-Amino-7-oxononanoate + CoA + CO2 (R03210, EC 2.3.1.47)
Pimeloyl-CoA + NAD+ <=> 6-Carboxyhex-2-enoyl-CoA + NADH + H+ (R05311, EC 1.3.1.62)
2-Oxocyclohexane-1-carbonyl-CoA + H2O <=> Pimeloyl-CoA (R05592, EC 3.1.2.-)

Pathways
Benzoate degradation (map00362)
Biotin metabolism (map00780)
Metabolic pathways (map01100)
Microbial metabolism in diverse environments (map01120)
Degradation of aromatic compounds (map01220)
Biosynthesis of cofactors (map01240)

Modules
Biotin biosynthesis, pimeloyl-ACP/CoA => biotin (M00123)
Benzoate degradation, cyclohexanecarboxylic acid =>pimeloyl-CoA (M00540)
Biotin biosynthesis, BioW pathway, pimelate => pimeloyl-CoA => biotin (M00577)
Biotin biosynthesis, BioU pathway, pimeloyl-ACP/CoA => biotin (M00950)

Classification
Lipids > FA  Fatty acyls > FA07 Fatty esters > FA0705 Fatty acyl CoAs

Cross-references
PubChem: 4302
LIPIDMAPS: LMFA07050363
NIKKAJI: J1.074.430J
